Regulon: RspR regulon
Organism: Chromohalobacter salexigens DSM 3043
Source: RegPrecise 3
Regulator type: Transcription factor
Regulation mode: repressor
Size: 8 genes in 1 operons
Method: comparative genomics reconstruction; positions are relative to the first gene's start codon
Biological process: L-gulonate utilization
Effector: L-gulonate; D-mannonate
Regulator family: GntR/Others
Regulator locus tag: Csal_2973
Regulog: RspR - Oceanospirillales/Alteromonadales

Regulated operons:
Operon rspR-rspA-rspB-rspP-rspQ-rspM-rspD-uxuA
  Site: CCAACTACCATACTAGTCAG at -46 (score 6.2)
  rspR (Csal_2973): Transcriptional regulator for L-gulonate utilization, GntR family
  rspA (Csal_2974): D-mannonate dehydratase (EC 4.2.1.8), COG4948 family
  rspB (Csal_2975): L-gulonate dehydrogenase, COG1063 family
  rspP (Csal_2976): L-gulonate/D-mannonate-specific TRAP-type transport system, periplasmic component
  rspQ (Csal_2977): L-gulonate/D-mannonate-specific TRAP-type transport system, small permease component
  rspM (Csal_2978): L-gulonate/D-mannonate-specific TRAP-type transport system, large permease component
  rspD (Csal_2979): D-mannonate oxidoreductase (EC 1.1.1.57)
  uxuA (Csal_2980): Mannonate dehydratase (EC 4.2.1.8)
